A KEGG ortholog group

The ortholog described above: beta-pore-forming cytolysin
KEGG ortholog K29237
